One subsystem of iCstr1197FB23 (BioModels MODEL2304270003), a genome-scale metabolic model of Corynebacterium striatum: 1 reaction and 2 genes.

- Formaldehyde + H2O + NAD+ → Formate + 2 H+ + NADH in the default. Aldehyde dehydrogenase  formaldehyde  NAD (EC 1.2.1.46), encoded by I6J27_10435 or I6J27_01295. Rhea 16425, 16426; KEGG R00604; MetaNetX MNXR95732.

Genes: I6J27_10435, I6J27_01295

Subsystem: Chloroalkane and chloroalkene degradation